MetaCyc pathway: glyoxylate cycle

6 reactions in ModelSEED biochemistry, ordered through shared intermediates.

1. rxn00248 | (S)-malate:NAD+ oxidoreductase | NAD + L-Malate <=> NADH + Oxaloacetate + H+ | EC 1.1.1.299, 1.1.1.37; dG'0 5.6 +/- 1.1 kcal/mol (openTECR)
2. rxn00256 | acetyl-CoA:oxaloacetate C-acetyltransferase (thioester-hydrolysing) | CoA + H+ + Citrate <=> H2O + Acetyl-CoA + Oxaloacetate | EC 2.3.3.1, 2.3.3.16, 2.3.3.3, 4.1.3.7; dG'0 8.6 +/- 0.5 kcal/mol (openTECR)
3. rxn00330 | acetyl-CoA:glyoxylate C-acetyltransferase (thioester-hydrolysing, carboxymethyl-forming) | CoA + H+ + L-Malate <=> H2O + Acetyl-CoA + Glyoxalate | EC 2.3.3.9, 4.1.3.2; dG'0 8.1 +/- 0.5 kcal/mol (eQuilibrator)
4. rxn15045 | isocitrate glyoxylate-lyase (succinate-forming) | D-threo-Isocitric acid <=> Succinate + Glyoxalate | EC 4.1.3.1; dG'0 2.9 +/- 1.0 kcal/mol (openTECR)
5. rxn00974 | citrate hydro-lyase (cis-aconitate-forming) | Citrate <=> H2O + cis-Aconitate | EC 4.2.1.3, 4.2.1.4; dG'0 1.8 +/- 0.1 kcal/mol (openTECR)
6. rxn15280 | isocitrate hydro-lyase (cis-aconitate-forming) | D-threo-Isocitric acid <=> H2O + cis-Aconitate | EC 4.2.1.3; dG'0 0.4 +/- 0.1 kcal/mol (openTECR)

Classes: Generation of Precursor Metabolite and Energy

Contained in: TCA cycle IV (2-oxoglutarate decarboxylase); TCA cycle V (2-oxoglutarate:ferredoxin oxidoreductase); superpathway of glyoxylate bypass and TCA; superpathway of glyoxylate cycle and fatty acid degradation; superpathway of glycolysis, pyruvate dehydrogenase, TCA, and glyoxylate bypass; TCA cycle